Synthesis of glycosylphosphatidylinositol (GPI)

Organism: Homo sapiens
Source: Reactome R-HSA-162710; GO: GPI anchor biosynthetic process (GO:0006506)

Parent pathway: Post-translational modification: synthesis of GPI-anchored proteins

Glycosylphosphatidyl inositol (GPI) acts as a membrane anchor for many cell surface proteins. GPI is synthesized in the endoplasmic reticulum. In humans, a single pathway consisting of nine reactions appears to be responsible for the synthesis of the major GPI species involved in membrane protein anchoring. This pathway is shown in the figure. Two additional reactions, not shown, allow the synthesis of variant forms of GPI, one with an additional mannose residue and one with an additional ethanolamine (Tauron et al. 2004; Shishioh et al. 2005). These variant GPI molecules may be used for tissue-specific protein modifications, or may function independently.
The steps of GPI synthesis were first identified by isolating large numbers of mutant cell lines that had lost the ability to express GPI anchored proteins on their surfaces. Somatic cell hybrid analyses of these lines allowed the definition of complementation groups corresponding to distinct mutated genes, and cDNAs corresponding to normal forms of these genes were identified on the basis of their abilities to restore normal cell surface protein expression in mutant cells. Co-precipitation experiments with tagged cloned proteins have allowed the identification of additional proteins involved in GPI anchor biosynthesis.
References, PMID: 15632136, 11102867, 15208306

Steps in order:

Reaction 1: phosphatidylinositol + UDP-N-acetyl-D-glucosamine -> N-acetylglucosaminyl-PI + UDP
The first step of GPI synthesis is the transfer of N-acetylglucosamine from cytosolic UDP-N-acetylglucosamine to phosphatidyl inositol (PI) in the endoplasmic reticulum membrane. The reaction is catalyzed by a multimeric enzyme, also localized to the endoplasmic reticulum membrane, seven components of which have been identified to date by mutagenesis studies in cultured cells and by co-precipitation and reconstitution studies in vitro (Murakami et al. 2005; Watanabe et al. 1996, 1998, 2000).
Equation: UDP-GlcNAc [cytosol] + PI [endoplasmic reticulum membrane] → GlcNAc-PI [cytoplasmic side of endoplasmic reticulum membrane] + H+ [cytosol] + UDP [cytosol]
Catalyst: GPI-GnT [endoplasmic reticulum membrane], UDP-glycosyltransferase activity (active unit: PIGA)
Where:
  UDP-GlcNAc = UDP-N-acetyl-alpha-D-glucosamine(2-)
  PI = 1-phosphatidyl-1D-myo-inositol(1-)
  GlcNAc-PI = 6-(N-acetyl-alpha-D-glucosaminyl)-1-phosphatidyl-1D-myo-inositol(1-)
  GPI-GnT = complex of PIGY, PIGH, PIGP(1-158), PIGA, PIGC, PIGQ-2, DPM2
References, PMID: 10944123, 8900170, 9463366, 16162815
Followed by: step 2

Reaction 2: N-acetylglucosaminyl-PI + H2O -> glucosaminyl-PI + acetate
In the second step of GPI synthesis, N-acetylglucosaminyl-PI is hydrolyzed to yield glucosaminyl-PI and acetate. The phosphatidylinositol (PI) derivatives involved in this reaction are located in the endoplasmic reticulum membrane, as is the PIG-L enzyme that catalyzes it (Sharma et al. 1999; Pottekat and Menon 2004).
Equation: GlcNAc-PI [cytoplasmic side of endoplasmic reticulum membrane] + H2O [cytosol] → GlcN-PI [cytoplasmic side of endoplasmic reticulum membrane] + CH3COO- [cytosol]
Catalyst: PIGL [endoplasmic reticulum membrane], N-acetylglucosaminylphosphatidylinositol deacetylase activity (EC 3.5.1.89)
Where:
  GlcN-PI = 6-(alpha-D-glucosaminyl)-1-phosphatidyl-1D-myo-inositol zwitterion
  CH3COO- = acetic acid
References, PMID: 10089216, 14742432
Followed by: step 3

Reaction 3: glucosaminyl-PI + fatty acyl-CoA -> glucosaminyl-acyl-PI + CoA-SH
In the fourth step of GPI synthesis, an acyl group (typically palmitate) is transferred from acyl CoA to glucosaminyl-PI. Mutagenesis and cloning studies suggest that a single protein, PIG-W, catalyzes this reaction (Murakami et al. 2003).
Equation: GlcN-PI [cytoplasmic side of endoplasmic reticulum membrane] + FACoA [cytosol] → GlcN-acyl-PI [cytoplasmic side of endoplasmic reticulum membrane] + CoA-SH [cytosol]
Catalyst: PIGW [endoplasmic reticulum membrane], obsolete O-acyltransferase activity (EC 2.3.1)
Where:
  FACoA = fatty acyl-CoA(4-)
  GlcN-acyl-PI = acylglucosaminylphosphatidylinositol
  CoA-SH = coenzyme A(4-)
References, PMID: 14517336
Followed by: step 11, step 4

Reaction 4: glucosaminyl-acyl-PI + dolichol phosphate D-mannose -> mannose(al1-4)glucosaminyl-acyl-PI + dolichol phosphate
In the fifth step of GPI synthesis, a mannose residue is added to glucosaminyl-acyl-PI. The reaction takes place at the lumenal surface of the endoplasmic reticulum membrane. It is catalyzed by a complex of at least two components, PIG-M and PIG-X (Maeda et al. 2001; Ashida et al. 2005).
Equation: DOLP-Man [lumenal side of endoplasmic reticulum membrane] + GlcN-acyl-PI [lumenal side of endoplasmic reticulum membrane] → mannose (a1-4) glucosaminyl-acyl-PI [lumenal side of endoplasmic reticulum membrane] + dolichyl phosphate [endoplasmic reticulum membrane]
Catalyst: GPI mannosyltransferase I [endoplasmic reticulum membrane], mannosyltransferase activity (EC 2.4.1)
Where:
  DOLP-Man = dolichyl beta-D-mannosyl phosphate(1-)
  mannose (a1-4) glucosaminyl-acyl-PI = 6-O-[alpha-D-mannosyl-(1->4)-alpha-D-glucosaminyl]-O-acyl-1-phosphatidyl-1D-myo-inositol
  GPI mannosyltransferase I = complex of PIGX, PIGM
References, PMID: 11226175, 15635094
Follows, from another pathway: Reorientation of dolichyl phosphate D-mannose in the endoplasmic reticulum membrane (in Synthesis of dolichyl-phosphate mannose)
Followed by: step 5

Reaction 5: mannose(a1-4)glucosaminyl-acyl-PI + phosphatidylethanolamine -> (ethanolamineP) mannose(al1-4)glucosaminyl-acyl-PI + diacylglycerol
In the sixth step of GPI synthesis, a phosphoethanolamine group is transferred from phosphatidylethanolamine onto the first mannose of the GPI precursor. The human protein that catalyzes this reaction was first identified because it could complement a yeast mutant strain defective for GPI synthesis (Gaynor et al. 1999); its specific function in phosphoethanolamine transfer is inferred from functional studies of the homologous mouse protein (Hong et al. 1999). The reaction is annotated here with phosphatidylethanolamine as the donor of the phosphoethanolamine group on the basis of studies in yeast (Imhof et al. 2000).
Equation: PE [endoplasmic reticulum membrane] + mannose (a1-4) glucosaminyl-acyl-PI [lumenal side of endoplasmic reticulum membrane] → DAG [endoplasmic reticulum membrane] + (ethanolamineP) mannose (a1-4) glucosaminyl-acyl-PI [lumenal side of endoplasmic reticulum membrane]
Catalyst: PIGN [endoplasmic reticulum membrane], mannose-ethanolamine phosphotransferase activity
Where:
  PE = phosphatidylethanolamine zwitterion
  DAG = 1,2-diacyl-sn-glycerol
References, PMID: 11159918, 10069808, 10574991
Followed by: step 6

Reaction 6: (ethanolamineP) mannose (a1-4) glucosaminyl-acyl-PI + dolichol phosphate D-mannose -> mannose (a1-6) (ethanolamineP) mannose (a1-4) glucosaminyl-acyl-PI + dolichol phosphate
In the seventh reaction of GPI synthesis, a second mannose residue is added to the glycolipid on the lumenal face of the endoplasmic reticulum membrane. PIG-V was identified as the catylyst, or a component of the catalyst, of this reaction, on the basis of its ability to correct the metabolic defects of yeast and mammalian mutant cells arrested at this stage of the GPI synthetic process (Fabre et al. 2005; Kang et al. 2005).
Equation: DOLP-Man [lumenal side of endoplasmic reticulum membrane] + (ethanolamineP) mannose (a1-4) glucosaminyl-acyl-PI [lumenal side of endoplasmic reticulum membrane] → mannose (a1-6) (ethanolamineP) mannose (a1-4) glucosaminyl-acyl-PI [lumenal side of endoplasmic reticulum membrane] + dolichyl phosphate [endoplasmic reticulum membrane]
Catalyst: PIGV [endoplasmic reticulum membrane], GPI mannosyltransferase activity (EC 2.4.1)
Where:
  mannose (a1-6) (ethanolamineP) mannose (a1-4) glucosaminyl-acyl-PI = 6-O-{alpha-D-mannosyl-(1->6)-2-O-[(2-aminoethyl)phosphoryl]-alpha-D-mannosyl-(1->4)-alpha-D-glucosaminyl}-O-acyl-1-phosphatidyl-1D-myo-inositol
References, PMID: 15720390, 15623507
Follows, from another pathway: Reorientation of dolichyl phosphate D-mannose in the endoplasmic reticulum membrane (in Synthesis of dolichyl-phosphate mannose)
Followed by: step 7

Reaction 7: mannose (a1-6) (ethanolamineP) mannose (a1-4) glucosaminyl-acyl-PI + dolichol phosphate D-mannose -> mannose (a1-2) mannose (a1-6) (ethanolamineP) mannose (a1-4) glucosaminyl-acyl-PI + dolichol phosphate
In the eighth reaction of GPI synthesis, a third mannose residue is added, catalyzed by PIG-B (Takahashi et al. 1996).
Equation: mannose (a1-6) (ethanolamineP) mannose (a1-4) glucosaminyl-acyl-PI [lumenal side of endoplasmic reticulum membrane] + DOLP-Man [lumenal side of endoplasmic reticulum membrane] → mannose (a1-2) mannose (a1-6) (ethanolamineP) mannose (a1-4) glucosaminyl-acyl-PI [lumenal side of endoplasmic reticulum membrane] + dolichyl phosphate [endoplasmic reticulum membrane]
Catalyst: PIGB [endoplasmic reticulum membrane], GPI mannosyltransferase activity (EC 2.4.1)
Where:
  mannose (a1-2) mannose (a1-6) (ethanolamineP) mannose (a1-4) glucosaminyl-acyl-PI = 6-O-{alpha-D-mannosyl-(1->2)-alpha-D-mannosyl-(1->6)-2-O-[(2-aminoethyl)phosphoryl]-alpha-D-mannosyl-(1->4)-alpha-D-glucosaminyl}-O-acyl-1-phosphatidyl-1D-myo-inositol
References, PMID: 8861954
Follows, from another pathway: Reorientation of dolichyl phosphate D-mannose in the endoplasmic reticulum membrane (in Synthesis of dolichyl-phosphate mannose)
Followed by: step 8, step 10

Reaction 8: mannose (a1-2) mannose (a1-6) (ethanolamineP) mannose (a1-4) glucosaminyl-acyl-PI + phosphatidylethanolamine -> (ethanolamineP) mannose (a1-2) mannose (a1-6) (ethanolamineP) mannose (a1-4) glucosaminyl-acyl-PI (acyl-GPI) + diacylglycerol
The final step in the main pathway for the synthesis of GPI moieties in human cells is the addition of an ethanolamine phosphate to the third mannose residue of the glycolipid, donated by phosphatidylethanolamine. This reaction has been experimentally characterized in the mouse, where studies with mutated cell lines defective in GPI biosynthesis have established the role of two proteins, PIG-F and PIG-O, in this reaction (Hong et al. 2000). While a human PIG-F protein has been identified and shown to be involved in this event (Inoue et al. 1993), the human event has not been fully characterized and is therefore annotated here as inferred from studies of the mouse event.
Equation: PE [endoplasmic reticulum membrane] + mannose (a1-2) mannose (a1-6) (ethanolamineP) mannose (a1-4) glucosaminyl-acyl-PI [lumenal side of endoplasmic reticulum membrane] → (ethanolamineP) mannose (a1-2) (ethanolamineP) mannose (a1-6) (ethanolamineP) mannose (a1-4) glucosaminyl-acyl-PI [lumenal side of endoplasmic reticulum membrane] + DAG [endoplasmic reticulum membrane]
Catalyst: PIGF:PIGO [endoplasmic reticulum membrane], phosphotransferase activity, for other substituted phosphate groups (active unit: PIGO) (EC 2.7.8)
Where:
  PIGF:PIGO = complex of PIGF, PIGO
References, PMID: 10781593, 8463218
Followed by: step 9
Leads on, in another pathway, to: uPAR precursor + acyl-GPI -> uPAR-acyl-GPI + uPAR propeptide (in Attachment of GPI anchor to uPAR)

Reaction 9: (ethanolamineP) mannose (a1-2) mannose (a1-6) (ethanolamineP) mannose (a1-4) glucosaminyl-acyl-PI -> (ethanolamineP) mannose (a1-2) (ethanolamineP) mannose (a1-6) (ethanolamineP) mannose (a1-4) glucosaminyl-acyl-PI
Most human GPI anchors have ethanolamine phosphate groups attached to their first and third mannose residues, but GPI anchors with ethanolamine phosphates attached to all three mannose residues have also been identified. Addition of the third ethanolamine phosphate can be catalyzed by a complex of PIG-F and a newly described human protein, GPI7. The donor of the ethanolamine phosphate for this reaction is unknown (Shishioh et al. 2005).
Equation: (ethanolamineP) mannose (a1-2) (ethanolamineP) mannose (a1-6) (ethanolamineP) mannose (a1-4) glucosaminyl-acyl-PI → (ethanolamineP) mannose (a1-2) (ethanolamineP) mannose (a1-6) (ethanolamineP) mannose (a1-4) glucosaminyl-acyl-PI
Compartment: lumenal side of endoplasmic reticulum membrane
Catalyst: PIGF:PIGG [endoplasmic reticulum membrane], phosphotransferase activity, for other substituted phosphate groups (active unit: PIGG) (EC 2.7.8)
Where:
  PIGF:PIGG = complex of PIGF, PIGG
References, PMID: 15632136

Reaction 10: mannose (a1-2) mannose (a1-6) (ethanolamineP) mannose (a1-4) glucosaminyl-acyl-PI -> mannose (a1) mannose (a1-2) mannose (a1-6) (ethanolamineP) mannose (a1-4) glucosaminyl-acyl-PI
Most human GPI anchors are thought to contain three mannose residues, while most yeast GPI anchors contain four. Recently, a human homologue of the yeast enzyme responsible for addition of the fourth mannose residue to GPI molecules was identified and shown to mediate synthesis of human GPI molecules with four mannose residues. While the mannose donor and the nature of the bond linking the third and fourth mannose residues have not been established directly in studies with the human enzyme, these features are known for yeast and the normal human gene restores GPI synthesis in mutant yeast. This observation, tegether with the sequence similarities between human PIGZ and and Saccharomyces cerevisiae smp3,supports the inference that the human enzyme uses dolichol-P-mannose as a donor. The functional distinction between GPI anchors with three and four mannose residues is unknown, although the latter appear to be abundant in many human tissues (Taron et al. 2004).
Equation: DOLP-Man + mannose (a1-2) mannose (a1-6) (ethanolamineP) mannose (a1-4) glucosaminyl-acyl-PI → mannose (a1) mannose (a1-2) mannose (a1-6) (ethanolamineP) mannose (a1-4) glucosaminyl-acyl-PI
Compartment: lumenal side of endoplasmic reticulum membrane
Catalyst: PIGZ [endoplasmic reticulum membrane], mannosyltransferase activity (EC 2.4.1)
References, PMID: 15208306

Reaction 11: Reorientation of glucosaminyl-acyl-PI in the endoplasmic reticulum membrane
GPI moieties are synthesized anchored to dolichol phosphate in the membrane of the endoplasmic reticulum. The first two steps of the synthetic pathway, leading to the production of glucosaminyl-PI, occur on the cytosolic face of the membrane, while addition of an acyl group (step 4) and all subsequent steps occur on the lumenal face (Murakami et al. 2003). No mutant cell lines defective in the reorientation step have been identified, and the mechanism by which it occurs is unknown.
Equation: GlcN-acyl-PI [cytoplasmic side of endoplasmic reticulum membrane] → GlcN-acyl-PI [lumenal side of endoplasmic reticulum membrane]
References, PMID: 11102867, 14517336

Members (18): DPM2, PIGA, PIGB, PIGC, PIGF, PIGG, PIGH, PIGL, PIGM, PIGN, PIGO, PIGP, PIGQ, PIGV, PIGW, PIGX, PIGY, PIGZ